N1,N5,N10-Tricaffeoyl spermidine (cpd18052) in ModelSEED biochemistry

formula C34H37N3O9, charge 0; SMILES O=C(/C=C/c1ccc(O)c(O)c1)NCCCCN(CCCNC(=O)/C=C/c1ccc(O)c(O)c1)C(=O)/C=C/c1ccc(O)c(O)c1; InChIKey ZKNHGZHOGBDPIA-ZOWBABNGSA-N

Synonyms: tricaffeoyl spermidine

KEGG C18070; MetaCyc CPD-12213

Formed in:
- N1,N5,N10-Tricoumaroyl spermidine => N1,N5,N10-Tricaffeoyl spermidine (rxn15888, EC 1.14.13.-)
- N1,N5,N10-Triferuloyl spermidine => N1,N5,N10-Tricaffeoyl spermidine (rxn15889, EC 2.1.1.-)
- Spermidine + 3 Caffeoyl-CoA => 3 CoA + 3 H+ + N1,N5,N10-Tricaffeoyl spermidine (rxn21583, EC 2.3.1.-)
- 3 O2 + N1,N5,N10-Tricoumaroyl spermidine + 3 Donor-H2 <=> 3 H2O + N1,N5,N10-Tricaffeoyl spermidine + 3 Acceptor (rxn21585, EC 1.14.-.-)
- 3 O2 + N1,N5,N10-Tricoumaroyl spermidine + 3 Reduced flavin <=> 3 H2O + 3 H+ + 3 Flavin + N1,N5,N10-Tricaffeoyl spermidine (rxn42005)
Consumed in:
- 3 S-Adenosyl-L-methionine + N1,N5,N10-Tricaffeoyl spermidine <=> 3 S-Adenosyl-homocysteine + 3 H+ + N1,N5,N10-Triferuloyl spermidine (rxn21586, EC 2.1.1.-)